MNXR177067: beta-amyrin 24-hydroxylase

Reaction: beta-amyrin (MNXM1077) + a reduced two electron carrier (MNXM36) + O2 (MNXM735438) = 24-hydroxy-beta-amyrin (MNXM1371719) + Acceptor (MNXM8975) + H2O (WATER)
Not balanced or not checked.
Compounds:
- beta-amyrin (MNXM1077; chebi:10352), C30H50O, charge 0, SMILES CC1(C)CC[C@]2(C)CC[C@]3(C)C(=CC[C@@H]4[C@@]5(C)CC[C@H](O)C(C)(C)[C@@H]5CC[C@]43C)[C@@H]2C1
- a reduced two electron carrier (MNXM36; metacycM:Donor-H2), H4*, charge 0, SMILES [H][*]([H])([H])[H]
- O2 (MNXM735438; chebi:15379), O2, charge 0, SMILES O=O
- 24-hydroxy-beta-amyrin (MNXM1371719; chebi:62459), C30H50O2, charge 0, SMILES CC1(C)CC[C@]2(C)CC[C@]3(C)C(=CC[C@@H]4[C@@]5(C)CC[C@H](O)[C@](C)(CO)[C@@H]5CC[C@]43C)[C@@H]2C1
- Acceptor (MNXM8975; keggC:C00028)
- H2O (WATER; mnx:WATER), H2O, charge 0, SMILES [H]O[H]
EC numbers: 1.14.99.43 (Transferred entry: 1.14.14.134)

The same reaction in each source database:
- ModelSEED rxn24599 (beta-amyrin 24-hydroxylase; CYP93E1; RXN-8082.c; beta-amyrin,AH2:oxygen oxidoreductase (24-hydroxylating); sophoradiol 24-hydroxylase): O2 + beta-Amyrin + Donor-H2 = H2O + 24-Hydroxy-beta-amyrin + Acceptor
